microRNA: hsa-miR-6858-3p
Species: Homo sapiens
Database: miRTarBase
Content: experimentally tested microRNA to target interactions; genes are those of the organism named

Weak evidence from HITS-CLIP, PMID 19536157 (10):
- ZNRF1 (zinc and ring finger 1)
- ADAMTS15 (ADAM metallopeptidase with thrombospondin type 1 motif 15)
- XPNPEP3 (X-prolyl aminopeptidase 3)
- DGKE (diacylglycerol kinase epsilon)
- HIVEP3 (HIVEP zinc finger 3)
- SMG1 (SMG1 nonsense mediated mRNA decay associated PI3K related kinase)
- TOM1 (target of myb1 membrane trafficking protein)
- DGAT1 (diacylglycerol O-acyltransferase 1)
- WIPF2 (WAS/WASL interacting protein family member 2)
- DNAJC11 (DnaJ heat shock protein family (Hsp40) member C11)

Weak evidence from HITS-CLIP, PMID 21572407 (3):
LIX1L TLCD2 SIRAL2

Weak evidence from HITS-CLIP, PMID 22927820 (1):
- MKLN1 (muskelin 1)

Weak evidence from HITS-CLIP, PMID 23313552 (15):
CD300LG, DCAF16, DCTN3, DUSP2, FAM234B, IFNLR1, LSG1, MTMR12, MXD1, MYO10, OTUD5, QPCTL, RPL35, SMU1, ZNF516

Weak evidence from HITS-CLIP, PMID 23706177 (1):
- BLOC1S3 (biogenesis of lysosomal organelles complex 1 subunit 3)

Weak evidence from HITS-CLIP, PMID 23824327 (32):
- ACO1 (aconitase 1)
- API5 (apoptosis inhibitor 5)
- ATP5MC1 (ATP synthase membrane subunit c locus 1)
- C20orf144 (chromosome 20 open reading frame 144)
- CCDC69 (coiled-coil domain containing 69)
- CCDC9B (coiled-coil domain containing 9B)
- CCS (copper chaperone for superoxide dismutase)
- DNAAF10 (dynein axonemal assembly factor 10)
- KIF1C (kinesin family member 1C)
- KIR3DX1 (killer cell immunoglobulin like receptor, three Ig domains X1 (pseudogene))
- KREMEN1 (kringle containing transmembrane protein 1)
- LYVE1 (lymphatic vessel endothelial hyaluronan receptor 1)
- MSRB3 (methionine sulfoxide reductase B3)
- MYOZ2 (myozenin 2)
- NODAL (nodal growth differentiation factor)
- PGRMC1 (progesterone receptor membrane component 1)
- PPP1R3B (protein phosphatase 1 regulatory subunit 3B)
- PRKX (protein kinase cAMP-dependent X-linked catalytic subunit)
- PSME3IP1 (proteasome activator subunit 3 interacting protein 1)
- RAD51 (RAD51 recombinase)
- SLC25A32 (solute carrier family 25 member 32)
- SRGAP2 (SLIT-ROBO Rho GTPase activating protein 2)
- STRN3 (striatin 3)
- TIMM29 (translocase of inner mitochondrial membrane 29)
- TMEM134 (transmembrane protein 134)
- UBN2 (ubinuclein 2)
- UEVLD (UEV and lactate/malate dehyrogenase domains)
- USP1 (ubiquitin specific peptidase 1)
- XIAP (X-linked inhibitor of apoptosis)
- XKR4 (XK related 4)
- ZNF556 (zinc finger protein 556)
- ZNF677 (zinc finger protein 677)

Weak evidence from HITS-CLIP, PMID 24906430 (1):
- REXO2 (RNA exonuclease 2)

Weak evidence from HITS-CLIP, PMID 27418678 (2):
ZNF584, SFN

Weak evidence from HITS-CLIP, PMID 28735896 (3):
ARHGAP19-SLIT1 CYP46A1 GDF5-AS1

Weak evidence from PAR-CLIP, HITS-CLIP, PMID 21572407 (1):
SOWAHC

Weak evidence from PAR-CLIP, PMID 20371350 (6):
CENPP, CMTM4, KLF13, RAB8A, VPS8, ZRANB3

Weak evidence from PAR-CLIP, PMID 21572407 (2):
MAVS CLPP

Weak evidence from PAR-CLIP, PMID 22012620 (8):
GRIN2B, IFRD1, ZNF329, TTC22, TARS1, PNMA5, MAGEL2, AKNA

Weak evidence from PAR-CLIP, PMID 22100165 (2):
SNRPD3, ZC3H12A

Weak evidence from PAR-CLIP, PMID 22291592 (6):
- ZNF280D (zinc finger protein 280D)
- KCNIP2 (potassium voltage-gated channel interacting protein 2)
- RPL35A (ribosomal protein L35a)
- TRIM74 (tripartite motif containing 74)
- SLC39A2 (solute carrier family 39 member 2)
- TRIM73 (tripartite motif containing 73)

Weak evidence from PAR-CLIP, PMID 23446348 (12):
CLMB, CNKSR3, CRCP, DHX33, DIP2A, ITPRIPL2, ORAI2, SHROOM4, STOML1, SYNPO2L, TRAF3IP2, UBXN2A

Weak evidence from PAR-CLIP, PMID 23592263 (15):
- APC2 (APC regulator of Wnt signaling pathway 2)
- BCL2L1 (BCL2 like 1)
- BEND4 (BEN domain containing 4)
- DGKH (diacylglycerol kinase eta)
- EMC7 (ER membrane protein complex subunit 7)
- IAH1 (isoamyl acetate hydrolyzing esterase 1 (putative))
- KIF2C (kinesin family member 2C)
- LSP1 (lymphocyte specific protein 1)
- MRPS27 (mitochondrial ribosomal protein S27)
- PTPRF (protein tyrosine phosphatase receptor type F)
- RBFOX2 (RNA binding fox-1 homolog 2)
- SIK1 (salt inducible kinase 1)
- TPD52L2 (TPD52 like 2)
- VPS36 (vacuolar protein sorting 36 homolog)
- ZNF212 (zinc finger protein 212)

Weak evidence from PAR-CLIP, PMID 24398324 (3):
- BTG2 (BTG anti-proliferation factor 2)
- PLCG2 (phospholipase C gamma 2)
- RNFT1 (ring finger protein, transmembrane 1)

Weak evidence from PAR-CLIP, PMID 26701625 (9):
- HIF1AN (hypoxia inducible factor 1 subunit alpha inhibitor)
- DUS2 (dihydrouridine synthase 2)
- REPIN1 (replication initiator 1)
- NCOR2 (nuclear receptor corepressor 2)
- G3BP2 (G3BP stress granule assembly factor 2)
- GMEB2 (glucocorticoid modulatory element binding protein 2)
- BCAP31 (B cell receptor associated protein 31)
- JADE2 (jade family PHD finger 2)
- SNX11 (sorting nexin 11)

Weak evidence from PAR-CLIP, PMID 27292025 (10):
AP1G1, ANKMY1, GRK4, CELF1, SRRD, MED29, FAT3, NCBP3, NEURL1, WDR76
